S-adenosyl-L-methionine biosynthesis in Thiobacillus denitrificans (strain ATCC 25259 / T1)

Class: Amino-acid biosynthesis

Sub-pathway: S-adenosyl-L-methionine from L-methionine
Step 1 of 1: S-adenosylmethionine synthase, gene metK (Tbd_2521), UniProt Q3SFY2, EC 2.5.1.6
  L-methionine + ATP + H2O = S-adenosyl-L-methionine + phosphate + diphosphate [RHEA:21080]
  Cofactors: Mg(2+), K(+)
  Location: Cytoplasm
  Evidence for the pathway: by sequence model
